perfluorooctanoic acid
Gallus gallus, Comparative Toxicogenomics Database, MeSH C023036

Perfluorooctanoic acid results in decreased expression of mRNA:
- ABHD5, ACAA2, ACSM5, ACTB, ANKRD9, AP3S1, APOA4, APOA5, ATAD1, ATP5ME, BF2, C18ORF32, C6, CA4, CAPSL, CCND1, CDKN2B, CDO1, CHAC1, CHIA, CIRBP, COMTD1, CYP3A37, CYP7A1, DDT, DHCR7, DHFR, DNAJA1, DNAJA4, EGR1, EHHADH, ERAP1, ETNPPL, FAAH, FABP7, FAM174A, FDPS, GADD45G, GART, GLDC, GLUL, GRHPR, GTF2H5, HBA1, HERPUD1, HMGCS1, HMGCS2, HSD17B4, HSP90AA1, HSP90B1, HSPA2, HSPA5, IDI1, IFRD1, LDLRAD4, MAP3K7CL, MAPK6, METTL7A, MOG, MRPL50, MRPS36, MYLIP, NDUFS3, NID1, NIPSNAP3A, NREP, NSDHL, PAICS, PELO, PIK3R1, PLIN2, PLK2, PPAT, PSAP, PSAT1, RDH12, SERINC3, SOCS2, STARD4, TARS, TCIM, TIMP3, TMEM167, TMEM41B, TXNL1, WDR36, XPA (PMID 19162173)
- BMP7, CCNG2, CD200, CPT1A, CRYBA2, CYP1A1, CYP2C18, FKBP5, HBA2, HKDC1, NR1D2, PCK1, PDK4, PER3, RAB22A, RHOB, SQLE, TSPO2 (PMID 17560707)
- FABP1 (PMID 22465071)

Perfluorooctanoic acid results in increased expression of mRNA:
- APOB, AQP9, ATF2, BRD1, BUB1, CCN3, CCNA2, CD163, CNDP2, CREB3L2, CYP8B, DECR1, DUS1L, EGR1, ETNK1, FZR1, GAPVD1, HERC2, IL20RA, LRRC28, MAP3K3, NCOA2, NKTR, OSGIN1, PCNA, PDIK1L, PPP2R2D, RASD1, RRM2, SLC40A1, SORL1, SRL, SYNE2, UBLCP1, WWP1 (PMID 17560707)
- ABCB4, ABCG2, ACTA1, ARRDC2, COL1A2, COL3A1, COL6A3, COQ8A, CROT, DAP, DIO2, EAF2, EPCAM, F2, FST, HINTLA1, IFT80, IGFBP1, IYD, KLB, LPIN2, MGP, MYO1B, NDRG1, NFIL3, PPDPFL, TKFC, TLCD1, TNFSF10, TPPP, TSR1, UCHL1 (PMID 19162173)
- ACOX1 (PMID 22465071)

Perfluorooctanoic acid affects the expression of mRNA:
- BMP2, GATA4, NKX2-5 (PMID 23941634)
- APOV1, HMGCL (PMID 19162173)

Perfluorooctanoic acid results in increased expression of protein:
- PRKCA, PRKCB, PRKCG (PMID 19945530)
- BMP2 (PMID 29800642)
- FZD2 (PMID 31445018)

Perfluorooctanoic acid binds to protein:
- LYZ (PMID 14599586)

Perfluorooctanoic acid results in decreased expression of protein modified form:
- SMAD1 (PMID 29800642)

Perfluorooctanoic acid affects the expression of protein:
- WNT5A (PMID 31445018)

Interactions in context:
- perfluorooctanoic acid promotes the reaction [Tetrachlorodibenzodioxin results in decreased expression of ACTB mRNA] (PMID 19167519)
- BMP2 protein results in decreased susceptibility to perfluorooctanoic acid (PMID 29800642)
- Carnitine inhibits the reaction [perfluorooctanoic acid results in increased expression of BMP2 protein] (PMID 29800642)
- perfluorooctanoic acid inhibits the reaction [Tetrachlorodibenzodioxin results in decreased expression of CYP3A7 mRNA] (PMID 19167519)
- [Tetrachlorodibenzodioxin co-treated with perfluorooctanoic acid] results in increased expression of CYP4V2 mRNA (PMID 19167519)
- perfluorooctanoic acid binds to and results in increased activity of ESR1 protein (PMID 33049310)
- PPARA protein affects the reaction [perfluorooctanoic acid results in increased expression of FZD2 protein] (PMID 31445018)
- PPARA protein affects the reaction [perfluorooctanoic acid results in increased expression of WNT5A protein] (PMID 31445018)
- Carnitine inhibits the reaction [perfluorooctanoic acid results in decreased expression of SMAD1 protein modified form] (PMID 29800642)

Effects on cell and tissue processes:
- Carnitine inhibits the reaction [perfluorooctanoic acid affects calcium ion homeostasis], in Myocytes, Cardiac, Cells, Cultured (PMID 31445018)
- perfluorooctanoic acid affects calcium ion homeostasis, in Myocytes, Cardiac, Cells, Cultured (PMID 31445018)
- PPARA protein affects the reaction [perfluorooctanoic acid affects calcium ion homeostasis], in Myocytes, Cardiac, Cells, Cultured (PMID 31445018)
- BMP2 protein inhibits the reaction [perfluorooctanoic acid results in decreased cardiac muscle tissue growth involved in heart morphogenesis], in Heart Ventricles (PMID 29800642)
- Carnitine inhibits the reaction [perfluorooctanoic acid results in decreased cardiac muscle tissue growth involved in heart morphogenesis], in Heart Ventricles (PMID 29800642)
- perfluorooctanoic acid results in decreased cardiac muscle tissue growth involved in heart morphogenesis, in Heart Ventricles (PMID 29800642)
- Carnitine inhibits the reaction [perfluorooctanoic acid results in decreased cellular metabolic process], in Myocytes, Cardiac, Cells, Cultured (PMID 31445018)
- perfluorooctanoic acid results in decreased cellular metabolic process, in Myocytes, Cardiac, Cells, Cultured (PMID 31445018)
- PPARA protein affects the reaction [perfluorooctanoic acid results in decreased cellular metabolic process], in Myocytes, Cardiac, Cells, Cultured (PMID 31445018)
- BMP2 protein inhibits the reaction [perfluorooctanoic acid results in increased positive regulation of heart rate], in Heart (PMID 29800642)
- Carnitine inhibits the reaction [perfluorooctanoic acid results in increased positive regulation of heart rate], in Heart (PMID 29800642)
- perfluorooctanoic acid results in increased positive regulation of heart rate, in Heart (PMID 29800642)
